Pathway figure: Identification of a functional network and laryngeal cancer-associated DEGs from the red-green overlapping DEGs
Paper: MYCT1 Inhibits the Adhesion and Migration of Laryngeal Cancer Cells Potentially Through Repressing Collagen VI. Peng-Peng Wang, et al. Front Oncol. 2020;10:564733. PMC7931689, Figure 2
Automatic matches of the figure's words to Homo sapiens gene names (unchecked): LOX, GAN, NID2, SPARC, POSTN, BGN, VCAN, THBS2, LAMB1, PDGFRB, FN1, COL11A1, COL10A1, COL1A2, MYCT1

Caption: Identification of a functional network and laryngeal cancer-associated DEGs from the red-green overlapping DEGs. (A) GO term interactions among overlapping DEGs. (B) KEGG pathway interactions among overlapping DEGs. (C) Venn diagram of laryngeal cancer associated DEGs downstream of MYCT1 from the GSE123275, GSE6631, and TCGA datasets. The blue circle represents the unique DEGs in the GSE6631 green module. The yellow circle represents the DEGs in the TCGA-HNSCC red modules. Large nodes represent GO terms (A) or KEGG pathways (B), whereas small nodes represent the DEGs. The colors of the nodes represent different GO terms or KEGG pathways in each network diagram. The red circle represents the DEGs downstream of MYCT1 in Hep2 cells. In the middle area, 13 genes were distinguished out of three datasets.
